SRD5A1, steroid-5-alpha-reductase, alpha polypeptide 1 (3-oxo-5 alpha-steroid delta 4-dehydrogenase alpha 1) (Macaca mulatta)
============================================================

Lipid-related gene in the LIPID MAPS Proteome Database (LMP014902). Gene ID 695103.

Alternate names: steroid-5-alpha-reductase, alpha polypeptide 1 (3-oxo-5 alpha-steroid delta 4-dehydrogenase alpha 1);
Map Location: chromosome:6